MNXR144835: ergosterol ester hydrolase, yeast-specific

Reaction: 4 hexadecanoate + 2 hexacosanoate + 6 octadecanoate + 3 tetradecanoate + 54 octadecenoate + 2 ergosterol + 131 hexadecenoate = 2 ergosteryl ester + 200 H2O
Not balanced or not checked.

The same reaction in each source database:
- ModelSEED rxn13258 (ergosterol ester hydrolase, yeast-specific; ERGSTESTH_SC): H2O + 0.01 ergosterol-ester = 0.02 Palmitate + 0.03 ocdca + 0.01 Ergosterol + 0.015 Myristic acid + 0.655 hexadecenoate + 0.01 hexacosanoate + 0.27 octadecenoate
- ModelSEED rxn30374 (ergosterol ester hydrolase, yeast-specific (extracellular); ERGSTESTH_SCe; ergosterol ester hydrolase, yeast-specific): H2O + 0.01 ergosterol-ester = H+ + 0.02 Palmitate + 0.03 ocdca + 0.01 Ergosterol + 0.015 Myristic acid + 0.655 hexadecenoate + 0.01 hexacosanoate + 0.27 octadecenoate
